AMP biosynthesis via salvage pathway in Escherichia coli O6:H1 (strain CFT073 / ATCC 700928 / UPEC)

Class: Purine metabolism

Sub-pathway: AMP from ADP
Step 1 of 1: Adenylate kinase, gene adk (c0594), UniProt Q8FK84, EC 2.7.4.3
  AMP + ATP = 2 ADP [RHEA:12973]
  Location: Cytoplasm
  Evidence for the pathway: by sequence model

Sub-pathway: AMP from adenine
Step 1 of 1: Adenine phosphoribosyltransferase, gene apt (c0588), UniProt P69504, EC 2.4.2.7
  AMP + diphosphate = 5-phospho-alpha-D-ribose 1-diphosphate + adenine [RHEA:16609]
  Location: Cytoplasm
  Evidence for the pathway: by sequence model
